Sterols
Mus musculus, Comparative Toxicogenomics Database, MeSH D013261

Interactions in context:
- ABCB4 protein affects the export of Sterols (PMID 15930516)
- ABCG5 protein affects the export of Sterols (PMID 15930516)
- ABCG8 protein affects the export of Sterols (PMID 15930516)
- Sterols inhibits the reaction [Lipopolysaccharides results in increased expression of IL1B mRNA] (PMID 33631283)
- Sterols inhibits the reaction [Lipopolysaccharides results in increased secretion of IL1B protein] (PMID 33631283)
- Sterols inhibits the reaction [Lipopolysaccharides results in increased expression of IL6 mRNA] (PMID 33631283)
- Sterols inhibits the reaction [Lipopolysaccharides results in increased secretion of IL6 protein] (PMID 33631283)
- Sterols inhibits the reaction [Lipopolysaccharides results in increased phosphorylation of NFKBIA protein] (PMID 33631283)
- Sterols inhibits the reaction [Lipopolysaccharides results in increased expression of NOS2 mRNA] (PMID 33631283)
- NPC1L1 protein affects the import of Sterols (PMID 15737409)
- Sterols inhibits the reaction [Lipopolysaccharides results in increased phosphorylation of RELA protein] (PMID 33631283)
- Sterols inhibits the reaction [Lipopolysaccharides results in increased expression of TNF mRNA] (PMID 33631283)
- Sterols inhibits the reaction [Lipopolysaccharides results in increased secretion of TNF protein] (PMID 33631283)

Effects on cell and tissue processes:
- Sterols inhibits the reaction [[Lipopolysaccharides results in increased nitric oxide transport] which results in increased export of Nitric Oxide], in RAW 264.7 Cells (PMID 33631283)
- Sterols inhibits the reaction [Lipopolysaccharides results in increased pseudopodium assembly], in RAW 264.7 Cells (PMID 33631283)
- Sterols inhibits the reaction [Lipopolysaccharides results in increased unidimensional cell growth], in RAW 264.7 Cells (PMID 33631283)
